Differentiating Human Multipotent Mesenchymal Stromal Cells Regulate microRNAs
Differentiating Human Multipotent Mesenchymal Stromal Cells Regulate microRNAs: Prediction of microRNA Regulation by PDGF During Osteogenesis. Loyal A. Goff, et al. Exp Hematol. ;36(10):1354-1369. PMC2782644, Figure 5

This pathway was assembled using Pathway Architect (Stratagene) to identify potentially regulated transcription factors likely to be affected by PDGF receptor stimulation. Each pathway is supported by at least one publication from the scientific literature (not shown). (B) Proposed regulatory network. PDGF signalling, inhibited by Tyrphostin AG-370, induces specific transcription factors (identified in panel A), in turn regulating both osteogenic target mRNA genes and a specific set of microRNAs, including let-7, miR-24, miR-125b, and miR-138. Increased levels of those microRNAs are predicted to inhibit translation of non-osteogenic target mRNAs to diminish their inhibition of osteogenesis.

Text mining of the figure suggests these Homo sapiens genes: FOS, AHR, PDGFRA, STAT3, CBL, MYC, HCFC1, PDGFRB, TGFB1, NFKB1
